Reaction: 3 NAD+ + H2O + Ammonium hydroxide <-> 3 NADH + 3 H+ + Nitrite (SABIO-RK)
Pathways: Metabolic pathways; Microbial metabolism in diverse environments; Nitrogen metabolism
KEGG Reaction: R00787